RHEA:31659: gellan tetrasaccharide unsaturated glucuronosyl hydrolase

Enzyme classification: EC 3.2.1.179, gellan tetrasaccharide unsaturated glucuronosyl hydrolase
Equation: beta-D-4-deoxy-Delta(4)-GlcpA-(1->3)-beta-D-GlcpNAc + H2O = 5-dehydro-4-deoxy-D-glucuronate + N-acetyl-beta-D-galactosamine
Left side:
- beta-D-4-deoxy-Delta(4)-GlcpA-(1->3)-beta-D-GlcpNAc [β-D-4-deoxy-Δ4-GlcpA-(1→3)-β-D-GlcpNAc(1−)]: CHEBI:63280; formula C14H20NO11, charge -1; SMILES CC(=O)N[C@@H]1[C@@H](O[C@@H]2OC(C(=O)[O-])=C[C@H](O)[C@H]2O)[C@H](O)[C@@H](CO)O[C@H]1O
- H2O [water]: CHEBI:15377; formula H2O, charge 0; SMILES O
Right side:
- 5-dehydro-4-deoxy-D-glucuronate: CHEBI:17117; formula C6H7O6, charge -1; SMILES O=C[C@H](O)[C@@H](O)CC(=O)C(=O)[O-]
- N-acetyl-beta-D-galactosamine [N-acetyl-β-D-galactosamine]: CHEBI:28497; formula C8H15NO6, charge 0; SMILES CC(=O)N[C@@H]1[C@@H](O)[C@@H](O)[C@@H](CO)O[C@H]1O
Reaction SMILES (left to right): CC(=O)N[C@@H]1[C@@H](O[C@@H]2OC(C(=O)[O-])=C[C@H](O)[C@H]2O)[C@H](O)[C@@H](CO)O[C@H]1O.[H]O[H]>>[H]C(=O)[C@H](O)[C@@H](O)CC(=O)C(=O)[O-].CC(=O)N[C@@H]1[C@@H](O)[C@@H](O)[C@@H](CO)O[C@H]1O
Status: approved, chemically balanced.

Literature: PMID:16630576, PMID:10441389, PMID:15148314
